Organism: Homo sapiens

Receptors in cell-cell communication lists:
[this ligand] (Protocadherin gamma-A5): listed by CellChatDB v2, ConnectomeDB2025; PCDH signalling; cell-cell contact; inferred from the human pair; PMID 35253643, 32694982, 25171406

Ligand: PCDHGA5
Protein name: Protocadherin gamma-A5